NUCKS1 (nuclear casein kinase and cyclin-dependent kinase substrate 1)
Signalling relations curated in SPIKE. Organism: Homo sapiens.

Upstream: ATM regulates (effect not stated) NUCKS1 by phosphorylation [Matsuoka 2007, PMID 17525332]